# aspartate aminotransferase
KEGG ortholog K00813
Symbol: aspC
EC: 2.6.1.1

[Reactions catalysed]
  L-Aspartate + 2-Oxoglutarate <=> Oxaloacetate + L-Glutamate (R00355)
  L-Phenylalanine + 2-Oxoglutarate <=> Phenylpyruvate + L-Glutamate (R00694)
  L-Tyrosine + 2-Oxoglutarate <=> 3-(4-Hydroxyphenyl)pyruvate + L-Glutamate (R00734)
  L-Cysteine + 2-Oxoglutarate <=> Mercaptopyruvate + Glutamate (R00896)
  L-Cysteate + 2-Oxoglutarate <=> 3-Sulfopyruvate + L-Glutamate (R02433)
  3-Sulfino-L-alanine + 2-Oxoglutarate <=> 3-Sulfinylpyruvate + L-Glutamate (R02619)
  L-erythro-4-Hydroxyglutamate + 2-Oxoglutarate <=> (4R)-4-Hydroxy-2-oxoglutarate + L-Glutamate (R05052)

[Pathways]
  Arginine biosynthesis (map00220)
  Alanine, aspartate and glutamate metabolism (map00250)
  Cysteine and methionine metabolism (map00270)
  Arginine and proline metabolism (map00330)
  Tyrosine metabolism (map00350)
  Phenylalanine metabolism (map00360)
  Phenylalanine, tyrosine and tryptophan biosynthesis (map00400)
  Novobiocin biosynthesis (map00401)
  Isoquinoline alkaloid biosynthesis (map00950)
  Tropane, piperidine and pyridine alkaloid biosynthesis (map00960)
  Metabolic pathways (map01100)
  Biosynthesis of secondary metabolites (map01110)
  2-Oxocarboxylic acid metabolism (map01210)
  Biosynthesis of amino acids (map01230)

[Functional classification]
  KEGG Orthology (KO) > Brite Hierarchies > Protein families: metabolism > Amino acid related enzymes
  Enzymes > 2. Transferases > 2.6  Transferring nitrogenous groups > 2.6.1  Transaminases > 2.6.1.1  aspartate transaminase
  Amino acid related enzymes > Aminotransferase (transaminase) > Class I

[Genes in model organisms]
  Escherichia coli K-12 MG1655: aspC
  Pseudomonas aeruginosa PAO1: phhC

[Cross-references]
  COG: COG1448
  GO: 0004069

[References]
  Kondo K et al. Structural studies on aspartate aminotransferase from Escherichia coli. Covalent structure. J Biol Chem 262:8648-57 (1987) PMID:3298240
